MNXR169206: reaction in the MetaNetX namespace

Reaction: GDP + alpha-N-glycoloylneuraminosyl-(2->3)-beta-D-galactosyl-(1->4)-N-acetyl-beta-D-glucosaminyl-(1->3)-beta-D-galactosyl-(1->4)-[alpha-L-fucosyl-(1->3)]-N-acetyl-beta-D-glucosaminyl-(1->3)-beta-D-galactosyl-(1->4)-beta-D-glucosyl-(1<->1')-ceramide + H(+) = GDP-beta-L-fucose + alpha-N-glycoloylneuraminosyl-(2->3)-beta-D-galactosyl-(1->4)-N-acetyl-beta-D-glucosaminyl-(1->3)-beta-D-galactosyl-(1->4)-N-acetyl-beta-D-glucosaminyl-(1->3)-beta-D-galactosyl-(1->4)-beta-D-glucosyl-(1<->1')-ceramide
Mass and charge balanced.

The same reaction in each source database:
- Rhea 48388: alpha-N-glycoloylneuraminosyl-(2->3)-beta-D-galactosyl-(1->4)-N-acetyl-beta-D-glucosaminyl-(1->3)-beta-D-galactosyl-(1->4)-N-acetyl-beta-D-glucosaminyl-(1->3)-beta-D-galactosyl-(1->4)-beta-D-glucosyl-(1<->1')-ceramide + GDP-beta-L-fucose = alpha-N-glycoloylneuraminosyl-(2->3)-beta-D-galactosyl-(1->4)-N-acetyl-beta-D-glucosaminyl-(1->3)-beta-D-galactosyl-(1->4)-[alpha-L-fucosyl-(1->3)]-N-acetyl-beta-D-glucosaminyl-(1->3)-beta-D-galactosyl-(1->4)-beta-D-glucosyl-(1<->1')-ceramide + GDP + H(+)
